MNXR169856: 4-phospho-D-threonate:NAD+ 3-oxidoreductase

Reaction: NADH (MNXM10) + CO2 (MNXM13) + dihydroxyacetone phosphate (MNXM77) = 4-O-phospho-D-threonate (MNXM487341) + NAD(+) (MNXM8)
Mass and charge balanced.
Compounds:
- NADH (MNXM10; chebi:57945), C21H27N7O14P2, charge -2, SMILES NC(=O)C1=CN([C@@H]2O[C@H](COP(=O)([O-])OP(=O)([O-])OC[C@H]3O[C@@H](N4C=NC5=C4N=CN=C5N)[C@H](O)[C@@H]3O)[C@@H](O)[C@H]2O)C=CC1
- CO2 (MNXM13; chebi:16526), CO2, charge 0, SMILES O=C=O
- dihydroxyacetone phosphate (MNXM77; chebi:57642), C3H5O6P, charge -2, SMILES O=C(CO)COP(=O)([O-])[O-]
- 4-O-phospho-D-threonate (MNXM487341; chebi:136590), C4H6O8P, charge -3, SMILES O=C([O-])[C@@H](O)[C@H](O)COP(=O)([O-])[O-]
- NAD(+) (MNXM8; chebi:57540), C21H26N7O14P2, charge -1, SMILES NC(=O)C1=CC=C[N+]([C@@H]2O[C@H](COP(=O)([O-])OP(=O)([O-])OC[C@H]3O[C@@H](N4C=NC5=C4N=CN=C5N)[C@H](O)[C@@H]3O)[C@@H](O)[C@H]2O)=C1
EC numbers: 1.1.1.408 (4-phospho-D-threonate 3-dehydrogenase)

The same reaction in each source database:
- KEGG R11724 (4-phospho-D-threonate:NAD+ 3-oxidoreductase): 4-Phospho-D-threonate + NAD+ <=> Glycerone phosphate + NADH + CO2 + H+
- MetaCyc RXN-18600: 4-phospho-D-threonate + NAD+ => glycerone phosphate + CO2 + NADH
- Rhea 52396: 4-O-phospho-D-threonate + NAD(+) = dihydroxyacetone phosphate + CO2 + NADH
- ModelSEED rxn41534: NAD + (2S,3R)-2,3-dihydroxy-4-(phosphonooxy)butanoate = NADH + CO2 + Glycerone-phosphate
